A lipid-related gene of Macaca mulatta (LIPID MAPS Proteome Database).

Name of this entry: FAR1, fatty acyl CoA reductase 1 (Macaca mulatta).